Organism: Staphylococcus carnosus (strain TM300)

Sub-pathway: S-adenosyl-L-methionine from L-methionine
Step 1 of 1: S-adenosylmethionine synthase, gene metK (Sca_1389), UniProt B9DN19, EC 2.5.1.6
  L-methionine + ATP + H2O = S-adenosyl-L-methionine + phosphate + diphosphate [RHEA:21080]
  Cofactors: Mg(2+), K(+)
  Location: Cytoplasm
  Function: Catalyzes the formation of S-adenosylmethionine (AdoMet) from methionine and ATP. The overall synthetic reaction is composed of two sequential steps, AdoMet formation and the subsequent tripolyphosphate hydrolysis which occurs prior to release of AdoMet from the enzyme.
  Evidence for the pathway: by sequence model

Pathway: S-adenosyl-L-methionine biosynthesis (amino-acid biosynthesis) in Staphylococcus carnosus (strain TM300).
